MNXR129409: carbamate kinase

Reaction: UTP + carbamate = UDP + carbamoyl phosphate
Mass and charge balanced.
EC numbers: 2.7.2.2 (carbamate kinase)

The same reaction in each source database:
- SABIO-RK 10066: UDP + Carbamoyl phosphate = UTP + Carbamate
